Compound: Sipatrigine
KEGG compound C13852
Also called: BW619C89

Properties:
  Formula: C15H16Cl3N5
  Exact mass: 371.0471
  Mol weight: 372.68

Cross-references:
  CAS: 130800-90-7
  PubChem: 854097
  ChEBI: 34977
  NIKKAJI: J550.694H
